MNXR185308: reaction in the MetaNetX namespace

Reaction: [1-beta-D-fructofuranosyl-(2->1)](n)-[beta-D-fructofuranosyl-(2->6)]-alpha-D-glucopyranoside = an inulin
Not balanced or not checked.
Compounds:
- [1-beta-D-fructofuranosyl-(2->1)](n)-[beta-D-fructofuranosyl-(2->6)]-alpha-D-glucopyranoside (MNXM17075; metacycM:D-fructofuranosyl-26-D-glucopyranosides), C54H91O46*, charge 0, SMILES [*]OC[C@@]1(OC[C@@]2(OC[C@@]3(OC[C@@]4(OC[C@@]5(OC[C@@]6(OC[C@@]7(O[C@H]8O[C@H](CO[C@]9(CO)O[C@H](CO)[C@@H](O)[C@@H]9O)[C@@H](O)[C@H](O)[C@H]8O)O[C@H](CO)[C@@H](O)[C@@H]7O)O[C@H](CO)[C@@H](O)[C@@H]6O)O[C@H](CO)[C@@H](O)[C@@H]5O)O[C@H](CO)[C@@H](O)[C@@H]4O)O[C@H](CO)[C@@H](O)[C@@H]3O)O[C@H](CO)[C@@H](O)[C@@H]2O)O[C@H](CO)[C@@H](O)[C@@H]1O
- an inulin (MNXM737723; metacycM:Inulin), C48H81O41*, charge 0, SMILES [*]OC[C@@]1(OC[C@@]2(OC[C@@]3(OC[C@@]4(OC[C@@]5(OC[C@@]6(OC[C@@]7(O[C@H]8O[C@H](CO)[C@@H](O)[C@H](O)[C@H]8O)O[C@H](CO)[C@@H](O)[C@@H]7O)O[C@H](CO)[C@@H](O)[C@@H]6O)O[C@H](CO)[C@@H](O)[C@@H]5O)O[C@H](CO)[C@@H](O)[C@@H]4O)O[C@H](CO)[C@@H](O)[C@@H]3O)O[C@H](CO)[C@@H](O)[C@@H]2O)O[C@H](CO)[C@@H](O)[C@@H]1O

The same reaction in each source database:
- ModelSEED rxn43687: Inulin = D-fructofuranosyl-26-D-glucopyranosides
